An enzyme

Reaction
Hydrolysis of proteins with trypsin-like specificity

The enzyme described above: streptogrisin B
EC 3.4.21.81
Class: Hydrolases > Acting on peptide bonds (peptidases) > Serine endopeptidases
Also called: Streptomyces griseus protease B; pronase B; serine proteinase B; Streptomyces griseus proteinase B; Streptomyces griseus proteinase 1; Streptomyces griseus serine proteinase B

Comment
From Streptomyces griseus. A component of Pronase, in peptidase family S1 (trypsin family), distinct from Streptomyces trypsin

Orthologs
streptogrisin B (sprB, K18545)

History
EC 3.4.21.81 created 1993

References
Jurasek L et al. Remarkable homology about the disulfide bridges of a trypsin-like enzyme from Streptomyces griseus. Biochem Biophys Res Commun 37:99-105 (1969) PMID:4899581
Fujinaga M et al. Refined crystal structure of the molecular complex of Streptomyces griseus protease B, a serine protease, with the third domain of the ovomucoid inhibitor from turkey. Proc Natl Acad Sci U S A 79:4868-72 (1982) PMID:6750612
Read RJ et al. Structure of the complex of Streptomyces griseus protease B and the third domain of the turkey ovomucoid inhibitor at 1.8-A resolution. Biochemistry 22:4420-33 (1983) PMID:6414511
Henderson G et al. Characterization and structure of genes for proteases A and B from Streptomyces griseus. J Bacteriol 169:3778-84 (1987) PMID:3112129
Greenblatt HM et al. Structure of the complex of Streptomyces griseus proteinase B and polypeptide chymotrypsin inhibitor-1 from Russet Burbank potato tubers at 2.1 A resolution. J Mol Biol 205:201-28 (1989) PMID:2494344
